Organism: Bos taurus
Type: enzyme
EC: 1.1.5.3
General function: Energy production and conversion

Reactions:
Glycerol 3-phosphate + Quinone => Dihydroxyacetone phosphate + Hydroquinone
Dihydroxyacetone phosphate + Quinone => Glycerol 3-phosphate + Hydroquinone
Coenzyme Q10 + Glycerol 3-phosphate => Ubiquinol + Dihydroxyacetone phosphate

Associated metabolites:
Glycerol 3-phosphate; Calcium; FAD; Dihydroxyacetone phosphate; Hydroquinone; Quinone

Pathways:
Glycerol degradation via glycerol kinase pathway; Glycerol Phosphate Shuttle (SMP0087199); Glycerolipid Metabolism (SMP0087230); Glycerone phosphate from sn-glycerol 3-phosphate (aerobic route): step 1/1; Mitochondrial Electron Transport Chain (SMP0087261); Phospholipid Biosynthesis (SMP0087228); Polyol metabolism

Protein: Glycerol-3-phosphate dehydrogenase, mitochondrial (gene GPD2, UniProt A6QLU1, BMDBP00092)